# GSK3-alpha

Organism: Mus musculus
Source: iPTMnet
Note: the organism is that of the substrates

Substrates (phosphorylation sites) (1):
- Mcl1 (myeloid cell leukemia sequence 1): S140 (UniProt); PMID 16543145
